2-hydroxycyclohexanone 2-monooxygenase
Rhea reaction RHEA:33283

Enzyme classification: EC 1.14.13.66, 2-hydroxycyclohexanone 2-monooxygenase
Equation: 2-hydroxycyclohexan-1-one + NADPH + O2 = 6-oxohexanoate + NADP(+) + H2O
Left side:
- 2-hydroxycyclohexan-1-one: CHEBI:17878; formula C6H10O2, charge 0; SMILES O=C1CCCCC1O
- NADPH [NADPH(4−)]: CHEBI:57783; formula C21H26N7O17P3, charge -4; SMILES NC(=O)C1=CN([C@@H]2O[C@H](COP(=O)([O-])OP(=O)([O-])OC[C@H]3O[C@@H](n4cnc5c(N)ncnc54)[C@H](OP(=O)([O-])[O-])[C@@H]3O)[C@@H](O)[C@H]2O)C=CC1
- O2 [dioxygen]: CHEBI:15379; formula O2, charge 0; SMILES O=O
Right side:
- 6-oxohexanoate: CHEBI:18322; formula C6H9O3, charge -1; SMILES O=CCCCCC(=O)[O-]
- NADP(+) [NADP(3−)]: CHEBI:58349; formula C21H25N7O17P3, charge -3; SMILES NC(=O)c1ccc[n+]([C@@H]2O[C@H](COP(=O)([O-])OP(=O)([O-])OC[C@H]3O[C@@H](n4cnc5c(N)ncnc54)[C@H](OP(=O)([O-])[O-])[C@@H]3O)[C@@H](O)[C@H]2O)c1
- H2O [water]: CHEBI:15377; formula H2O, charge 0; SMILES O
Reaction SMILES (left to right): O=C1CCCCC1O.NC(=O)C1=CN([C@@H]2O[C@H](COP(=O)([O-])OP(=O)([O-])OC[C@H]3O[C@@H](N4C=NC5=C4N=CN=C5N)[C@H](OP(=O)([O-])[O-])[C@@H]3O)[C@@H](O)[C@H]2O)C=CC1.O=O>>O=CCCCCC(=O)[O-].NC(=O)C1=CC=C[N+]([C@@H]2O[C@H](COP(=O)([O-])OP(=O)([O-])OC[C@H]3O[C@@H](N4C=NC5=C4N=CN=C5N)[C@H](OP(=O)([O-])[O-])[C@@H]3O)[C@@H](O)[C@H]2O)=C1.[H]O[H]
Status: approved, chemically balanced.
Gene Ontology function: GO:0047095 2-hydroxycyclohexanone 2-monooxygenase activity
Comment: Multi-step reaction: RHEA:10648 and RHEA:25168

Literature: PMID:856571
